# MAP4K5
Type: protein
Organism: Homo sapiens
Identifier: Q9Y4K4
Protein name: Mitogen-activated protein kinase kinase kinase kinase 5

Targets:
MAP4K5 up-regulates MAP3K1 (indirect). PMID 9405407
MAP4K5 down-regulates GSK3B by phosphorylation at Ser9. PMID 16914735
MAP4K5 down-regulates the activity of GSK3B/Axin/APC (complex) by phosphorylation. PMID 16914735